Reactions of EC class 4.1.3 outside named pathways (BKMS-react)

1. citrate = acetate + oxaloacetate
   enzyme: citrate (pro-3S)-lyase (EC 4.1.3.6)
   note: two-step reaction (similar to R01323+R00354, using citrate lyase [acyl-carrier protein] (K01646) instead of CoA); This is the overall reaction that is carried out by the citrate lyase multienzyme complex. The reaction proceeds in two steps, each one catalyzed by a separate subunit of the enzyme complex.; natural substrates
   ids: KEGG R00362; MetaCyc CITLY-RXN; BRENDA BR3377
2. (1-hydroxycyclohexan-1-yl)acetyl-CoA = acetyl-CoA + cyclohexanone
   enzyme: (1-hydroxycyclohexan-1-yl)acetyl-CoA lyase (EC 4.1.3.35)
   note: natural substrates
   ids: KEGG R02232; MetaCyc 4.1.3.35-RXN; BRENDA BR48324
3. threo-3-hydroxy-D-aspartate = glycine + glyoxylate
   enzyme: 3-hydroxy-D-aspartate aldolase (EC 4.1.3.41)
   note: natural substrates
   ids: MetaCyc RXN-11768; BRENDA BR49406
4. D-erythro-3-hydroxyaspartate = glycine + glyoxylate
   enzyme: 3-hydroxy-D-aspartate aldolase (EC 4.1.3.41)
   note: A pyridoxal-phosphate protein. The enzyme, purified from the bacterium Paracoccus denitrificans IFO 13301, is strictly D-specific as to the α-position of the substrate, but accepts both the threo and erythro forms at the β-position. The erythro form is a far better substrate (about 100 fold). The enzyme can also accept D-allothreonine, D-threonine, D-erythro-3-phenylserine and D-threo-3-phenylserine. Different from |FRAME: RXN-11769 "EC 4.1.3.14"|, L-erythro-3-hydroxyaspartate aldolase. Requires a divalent cation, such as Mg2+, Mn2+ or Co2+.; natural substrates
   ids: MetaCyc 3-HYDROXYASPARTATE-ALDOLASE-RXN; BRENDA BR49407
5. (4S)-4-hydroxy-2-oxoglutarate = pyruvate + glyoxylate
   enzyme: 4-Hydroxy-2-oxoglutarate aldolase (EC 4.1.3.16); (4S)-4-hydroxy-2-oxoglutarate aldolase (EC 4.1.3.42)
   note: natural substrates
   ids: MetaCyc RXN-13990; SABIO-RK 13983; BRENDA BR50474
6. chorismate = 3-hydroxybenzoate + pyruvate
   enzyme: 3-hydroxybenzoate synthase (EC 4.1.3.45)
   note: natural substrates
   ids: MetaCyc RXN-14940; BRENDA BR50815
7. (3R)-citramalyl-CoA = acetyl-CoA + pyruvate
   enzyme: (R)-citramalyl-CoA lyase (EC 4.1.3.46)
   note: natural substrates
   ids: MetaCyc RXN-13231; BRENDA BR50839
8. D-alanine + pyridoxal 5'-phosphate = pyridoxamine 5'-phosphate + pyruvate
   enzyme: aminodeoxychorismate lyase (EC 4.1.3.38)
   note: natural substrates
   ids: KEGG R01147; MetaCyc RXN0-5240; SABIO-RK 1388; BRENDA BS370552
9. 3-deoxy-D-manno-octulosonate = pyruvate + D-arabinose
   enzyme: N-acetylneuraminate lyase (EC 4.1.3.3)
   note: natural substrates
   ids: KEGG R01576; MetaCyc 4.1.2.23-RXN; BRENDA BR3363,BS381718
10. 2-Oxoglutarate + Acetyl-CoA <=> trans-Homoaconitate + CoA
   enzyme:  (EC 4.1.3)
   note: natural substrates
   ids: KEGG R08213; MetaCyc R205-RXN
11. 2-Succinylbenzoyl-CoA <=> 1,4-Dihydroxy-2-naphthoate + CoA
   enzyme: 1,4-dihydroxy-2-naphthoyl-CoA synthase (EC 4.1.3.36)
   note: multi-step reaction; natural substrates, multi-step reaction
   ids: KEGG R04150
12. N1-Methylguanine in tRNA(Phe) + Pyruvate + S-Adenosyl-L-methionine <=> 4-Demethylwyosine in tRNA(Phe) + L-Methionine + 5'-Deoxyadenosine + CO2 + H2O
   enzyme: tRNA 4-demethylwyosine synthase (AdoMet-dependent) (EC 4.1.3.44)
   note: natural substrates, nucleotide
   ids: 
13. (R)-4-hydroxy-4-methyl-2-oxoglutarate = pyruvate
   enzyme: 4-hydroxy-4-methyl-2-oxoglutarate aldolase (EC 4.1.3.17)
   note: Several Pseudomonas HMG aldolase enzymes have been shown to accept only the R enantiomer of |FRAME: CPD-187| |CITS: [4347922]|.; natural substrates
   ids: MetaCyc RXN-12074
14. CPD-24744 = N-glycolyl-D-mannosamine + pyruvate
   enzyme: N-acetylneuraminate lyase (EC 4.1.3.3)
   note: natural substrates
   ids: MetaCyc RXN-22515
15. citramalyl-CoA = acetyl-CoA + pyruvate
   enzyme: (S)-citramalyl-CoA lyase (EC 4.1.3.25); (R)-citramalyl-CoA lyase (EC 4.1.3.46)
   note: natural substrates
   ids: BRENDA BS444287
16. (1S,2S)-1-hydroxypropane-1,2,3-tricarboxylate = succinate + glyoxylate
   enzyme: isocitrate lyase (EC 4.1.3.1)
   note: natural substrates
   ids: BRENDA BS402275
17. (3S)-citryl-[acyl-carrier protein] = acetyl-[acyl-carrier protein] + oxaloacetate
   enzyme: citryl-CoA lyase (EC 4.1.3.34)
   note: natural substrates, generic, protein
   ids: BRENDA BS18560
18. l-4-carboxy-4-hydroxy-2-oxoadipate = pyruvate + oxaloacetate
   enzyme: 4-hydroxy-4-methyl-2-oxoglutarate aldolase (EC 4.1.3.17)
   note: natural substrates
   ids: BRENDA BS368193
19. propionyl-CoA + glyoxylate = (2S)-4-(beta-methyl)-malyl-CoA
   enzyme: malyl-CoA lyase (EC 4.1.3.24)
   note: natural substrates
   ids: BRENDA BS444390
20. o-succinylbenzoate + CoA = 1,4-dihydroxy-2-naphthoyl-CoA + H2O
   enzyme: 1,4-dihydroxy-2-naphthoyl-CoA synthase (EC 4.1.3.36)
   note: natural substrates
   ids: BRENDA BS427498